EC 1.2.1.28: benzaldehyde dehydrogenase (NAD+) (BRENDA) (part 1 of 3)
Reaction: benzaldehyde + NAD+ + H2O = benzoate + NADH + H+
Class: Oxidoreductases > Acting on the aldehyde or oxo group of donors > With NAD+ or NADP+ as acceptor
Synonyms: BALDH, benzaldehyde dehydrogenase, benzaldehyde dehydrogenase (NAD), BZDH, mdlD, More, NAD(P)-dependent benzaldehyde dehydrogenase, PpBADH, XylC
KEGG pathways: Aminobenzoate degradation; Biosynthesis of secondary metabolites; Glycolysis / Gluconeogenesis; Limonene and pinene degradation; Microbial metabolism in diverse environments; Naphthalene degradation; Pyruvate metabolism
MetaCyc pathways: 1,3-dimethylbenzene degradation to 3-methylbenzoate; 1,4-dimethylbenzene degradation to 4-methylbenzoate; 3-chlorotoluene degradation II; 4-coumarate degradation (aerobic); 4-coumarate degradation (anaerobic); 4-hydroxybenzoate biosynthesis I (eukaryotes); 4-hydroxybenzoate biosynthesis IV (plants); 4-hydroxymandelate degradation; 4-toluenecarboxylate degradation; D-phenylglycine degradation; benzoate biosynthesis II (CoA-independent, non-beta-oxidative); benzoate biosynthesis III (CoA-dependent, non-beta-oxidative); carbaryl degradation; ethanol degradation II; ethanol degradation III; ethanol degradation IV; hypotaurine degradation; isopropylamine degradation; limonene degradation IV (anaerobic); mandelate degradation I; naphthalene degradation (aerobic); octane oxidation; pinoresinol degradation; salicin biosynthesis; salicortin biosynthesis; toluene degradation to benzoate; trans-caffeate degradation (aerobic); vanillin and vanillate degradation I; vanillin and vanillate degradation II
BRENDA pathways: 4-hydroxymandelate degradation; aerobic toluene degradation; octane oxidation; propanol degradation

Protein in Pseudomonas putida: studied in [Van den Tweel 1986, Tsou 1990, Chalmers 1990, Harayama 1989, Shaw 1988, Bhat 1976, Abril 1989, Inoue 1995, van Sint Fiet 2006]; MTCC2445 [Shrivastava 2011]; mdlD (Q84DC3) [Zahniser 2017]
Natural substrates and products in Pseudomonas putida: benzaldehyde + NAD+ + H2O -> benzoate + NADH + H+ [Van den Tweel 1986, Tsou 1990, Harayama 1989, Shaw 1988, Bhat 1976, Abril 1989, Inoue 1995, Shrivastava 2011]; benzaldehyde + NAD+ + H2O => benzoate + NADH + H+ [Chalmers 1990]; benzaldehyde + H2O + NAD+ -> benzoate + NADH + 2 H+ [Zahniser 2017]
Substrates and products in Pseudomonas putida: 2-methylbenzaldehyde + NAD+ + H2O -> 2-methylbenzoate + NADH [Chalmers 1990]; 3-methylbenzaldehyde + NAD+ + H2O -> 3-methylbenzoate + NADH [Chalmers 1990, Abril 1989, Inoue 1995]; 4-methylbenzaldehyde + NAD+ + H2O -> 4-methylbenzoate + NADH [Chalmers 1990, Inoue 1995]; benzaldehyde + NAD+ + H2O => benzoate + NADH + H+ (also active with NADP+, see also EC 1.2.1.7) [Chalmers 1990]; 4-chlorobenzaldehyde + NAD+ + H2O -> 4-chlorobenzoate + NADH [Abril 1989]; 4-ethylbenzaldehyde + NAD+ + H2O -> 4-ethylbenzoate + NADH [Abril 1989]; 3-chlorobenzaldehyde + NAD+ + H2O -> 3-chlorobenzoate + NADH [Inoue 1995]; 3-fluorobenzaldehyde + NAD+ + H2O -> 3-fluorobenzoate + NADH + H+ [Inoue 1995]; 3-methoxybenzaldehyde + NAD+ + H2O -> 3-methoxybenzoate + NADH [Inoue 1995]; 3-nitrobenzaldehyde + NAD+ + H2O -> 3-nitrobenzoate + NADH [Inoue 1995]; 4-carboxybenzaldehyde + NAD+ + H2O -> 4-carboxybenzoate + NADH (1650% of activity with benzaldehyde) [Inoue 1995]; 4-methoxybenzaldehyde + NAD+ + H2O -> 4-methoxybenzoate + NADH + H+ (90% of activity with benzaldehyde) [Inoue 1995]; benzaldehyde + NAD+ + H2O => benzoate + NADH + H+ [Inoue 1995]; pyridine 4-carboxyaldehyde + NAD+ + H2O -> pyridine 4-formiate + NADH (1380% of activity with benzaldehyde) [Inoue 1995]; 2-hydroxybenzaldehyde + NAD+ + H2O -> 2-hydroxybenzoate + NADH + H+ [van Sint Fiet 2006, Shrivastava 2011]; benzaldehyde + NAD+ + H2O -> benzoate + NADH + H+ [van Sint Fiet 2006]; 2-hydroxybenzaldehyde + NAD+ + H2O -> 2-hydroxybenzoate + NADH + 2 H+ [Shrivastava 2011]; 2-methylbenzaldehyde + NAD+ + H2O -> 2-methylbenzoate + NADH + 2 H+ [Shrivastava 2011]; 2-methylbenzaldehyde + NAD+ + H2O -> 2-methylbenzoate + NADH + H+ [Shrivastava 2011]; 2-naphthaldehyde + NAD+ + H2O -> 2-naphthoate + NADH + H+ [Shrivastava 2011]; 2-naphthaldehyde + NAD+ + H2O -> naphthalene-2-carboxylic acid + NADH + 2 H+ [Shrivastava 2011]; 3-chlorobenzaldehyde + NAD+ + H2O -> 3-chlorobenzoate + NADH + 2 H+ [Shrivastava 2011]; 3-chlorobenzaldehyde + NAD+ + H2O -> 3-chlorobenzoate + NADH + H+ [Shrivastava 2011]; 3-hydroxybenzaldehyde + NAD+ + H2O -> 3-hydroxybenzoate + NADH + H+ [Shrivastava 2011]; 3-hydroxybenzaldehyde + NAD+ + H2O -> 3-hydroxybenzoate + NADH + 2 H+ [Shrivastava 2011]; 3-methoxybenzaldehyde + NAD+ + H2O -> 3-methoxybenzoate + NADH + H+ [Shrivastava 2011]; 3-methoxybenzaldehyde + NAD+ + H2O -> 3-methoxybenzoate + NADH + 2 H+ [Shrivastava 2011]; 3-methylbenzaldehyde + NAD+ + H2O -> 3-methylbenzoate + NADH + H+ [Shrivastava 2011]
Substrates and products in Pseudomonas putida: 3-methylbenzaldehyde + NAD+ + H2O -> 3-methylbenzoate + NADH + 2 H+ [Shrivastava 2011]; 4-chlorobenzaldehyde + NAD+ + H2O -> 4-chlorobenzoate + NADH + 2 H+ [Shrivastava 2011]; 4-chlorobenzaldehyde + NAD+ + H2O -> 4-chlorobenzoate + NADH + H+ [Shrivastava 2011]; 4-methoxybenzaldehyde + NAD+ + H2O -> 4-methoxybenzoate + NADH + H+ [Shrivastava 2011]; 4-methoxybenzaldehyde + NAD+ + H2O -> 4-methoxybenzoate + NADH + 2 H+ [Shrivastava 2011]; 4-methylbenzaldehyde + NAD+ + H2O -> 4-methylbenzoate + NADH + H+ [Shrivastava 2011]; 4-methylbenzaldehyde + NAD+ + H2O -> 4-methylbenzoate + NADH + 2 H+ [Shrivastava 2011]; benzaldehyde + NAD+ + H2O => benzoate + NADH + 2 H+ [Shrivastava 2011]; enzyme has a broad substrate specificity accepting mono- and di-aromatic aldehydes but not 2-methoxy derivatives or aliphatic primary aldehydes with 1-6 carbon atoms, no activity with NADP+ or NADPH, BZDH prefers benzaldehydes having substitution either at meta- or para-positions [Shrivastava 2011]; the enzyme fails to show activity with NADP+ or NADPH and is inactive with 2-methoxybenzaldehyde, 4-hydroxybenzaldehyde, 2-chlorobenzaldehyde, and 1-naphthaldehyde [Shrivastava 2011]; 4-chlorobenzaldehyde + H2O + NADP+ -> 4-chlorobenzoate + NADPH + 2 H+ [Zahniser 2017]; 4-methoxybenzaldehyde + H2O + NADP+ -> 4-methoxybenzoate + NADPH + 2 H+ [Zahniser 2017]; 4-nitrobenzaldehyde + H2O + NADP+ -> 4-nitrobenzoate + NADPH + 2 H+ [Zahniser 2017]; specificity data for PpBADH shows that long chain aliphatics containing 5-8 carbons have about twice the relative rate of reactivity than benzaldehyde. As the chain length decreases, the activity declines quickly, with less than 0.1% activity being observed with acetaldehyde. Structure-function analysis [Zahniser 2017]
Cofactors in Pseudomonas putida: NAD+ [Van den Tweel 1986, Tsou 1990, Chalmers 1990, Harayama 1989, Shaw 1988, Bhat 1976, Abril 1989, Inoue 1995, Shrivastava 2011, Zahniser 2017]; NADP+ (enzyme on Pseudomonas plasmid) [Chalmers 1990]; not active with NADP+ [Shrivastava 2011]; NAD+ (dependent on) [Shrivastava 2011]; PpBADH is able to utilize both NAD+ and NADP+, selective mechanism, overview [Zahniser 2017]; NADP+ [Zahniser 2017]
Metals and ions in Pseudomonas putida: K+ (or NH4+ or Rb+ required for maximal activity, maximum activity occurs at approx. 70 mM K+) [Chalmers 1990]; Mg2+ (5.1 mol Mg2+ per mol enzyme) [Shrivastava 2011]; Mg2+ (tightly bound) [Shrivastava 2011]; BZDH shows the presence of 5.1 mol of magnesium per mole of the enzyme [Shrivastava 2011]; external addition of Cu2+, Fe3+, Ca2+, Mg2+, Mn2+, and Zn2+ up to 2.5 mM in the assay mixture do not affect activity [Shrivastava 2011]; external addition of Cu2+, Fe3+, Ca2+, Mg2+, Mn2+, or Zn2+ (up to 2.5 mM) does not affect the enzymatic activity [Shrivastava 2011]; metal chelators at 10 mM like EDTA and EGTA do not affect activity [Shrivastava 2011]
Inhibitors (-) in Pseudomonas putida: 1,10-phenanthroline (inhibits BZDH by 60%, probably by chelation of tightly bound Mg2+ ions) [Shrivastava 2011]; 2,2'-dipyridyl (40% residual activity at 1 mM; inhibits BZDH by 60%, probably by chelation of tightly bound Mg2+ ions) [Shrivastava 2011]; 2-Hydroxybenzaldehyde (substrate inhibition) [Shrivastava 2011]; 2-Methylbenzaldehyde (substrate inhibition) [Shrivastava 2011]; 2-naphthaldehyde (substrate inhibition) [Shrivastava 2011]; 3-Chlorobenzaldehyde (substrate inhibition) [Shrivastava 2011]; 3-Hydroxybenzaldehyde (substrate inhibition) [Shrivastava 2011]; 3-Methoxybenzaldehyde (substrate inhibition) [Shrivastava 2011]; 3-methylbenzaldehyde (substrate inhibition) [Shrivastava 2011]; 4-Chlorobenzaldehyde (substrate inhibition) [Shrivastava 2011]; 4-methoxybenzaldehyde (substrate inhibition) [Shrivastava 2011]; 4-methylbenzaldehyde (substrate inhibition) [Shrivastava 2011]; benzaldehyde (substrate inhibition; substrate inhibition at higher concentration of benzaldehyde) [Shrivastava 2011]; metal chelators (10 mM) like EDTA and EGTA do not affect the activity [Shrivastava 2011]
Ki in Pseudomonas putida: 0.0013 mM for 3-Methoxybenzaldehyde (apparent Ki-value, pH 9.6, temperature not specified in the publication) [Shrivastava 2011]; 0.003 mM for 4-methylbenzaldehyde (apparent Ki-value, pH 9.6, temperature not specified in the publication) [Shrivastava 2011]; 0.006 mM for benzaldehyde (apparent Ki-value, pH 9.6, temperature not specified in the publication) [Shrivastava 2011]; 0.006 mM for benzaldehyde (in glycine-KOH buffer (100 mM, pH 9.6), temperature not specified in the publication) [Shrivastava 2011]; 0.008 mM for 2-naphthaldehyde (apparent Ki-value, pH 9.6, temperature not specified in the publication) [Shrivastava 2011]; 0.013 mM for 4-Chlorobenzaldehyde (apparent Ki-value, pH 9.6, temperature not specified in the publication) [Shrivastava 2011]; 0.035 mM for 4-methoxybenzaldehyde (apparent Ki-value, pH 9.6, temperature not specified in the publication) [Shrivastava 2011]; 0.051 mM for 3-methylbenzaldehyde (apparent Ki-value, pH 9.6, temperature not specified in the publication) [Shrivastava 2011]; 0.068 mM for 3-Chlorobenzaldehyde (apparent Ki-value, pH 9.6, temperature not specified in the publication) [Shrivastava 2011]; 0.131 mM for 3-Hydroxybenzaldehyde (apparent Ki-value, pH 9.6, temperature not specified in the publication) [Shrivastava 2011]; 0.521 mM for 2-Methylbenzaldehyde (apparent Ki-value, pH 9.6, temperature not specified in the publication) [Shrivastava 2011]; 1.808 mM for 2-Hydroxybenzaldehyde (apparent Ki-value, pH 9.6, temperature not specified in the publication) [Shrivastava 2011]
KM in Pseudomonas putida: 0.00038 mM for 3-methylbenzaldehyde [Chalmers 1990]; 0.00097 mM for 4-methylbenzaldehyde [Chalmers 1990]; 0.003 mM for 4-methylbenzaldehyde [Chalmers 1990]; 0.026 mM for 2-Methylbenzaldehyde [Chalmers 1990]; 0.33 mM for NAD+ [Chalmers 1990]; 0.46 mM for benzaldehyde [Chalmers 1990]; 0.0015 mM for 4-methylbenzaldehyde [Inoue 1995]; 0.0019 mM for 3-methylbenzaldehyde [Inoue 1995]; 0.0021 mM for 3-Chlorobenzaldehyde [Inoue 1995]; 0.0025 mM for benzaldehyde [Inoue 1995]; 0.0026 mM for 3-Methoxybenzaldehyde [Inoue 1995]; 0.0029 mM for 3-Fluorobenzaldehyde [Inoue 1995]; 0.022 mM for 3-Nitrobenzaldehyde [Inoue 1995]; 0.32 mM for NAD+ [Inoue 1995]; 0.0014 mM for benzaldehyde (apparent Km-value, pH 9.6, temperature not specified in the publication) [Shrivastava 2011]; 0.0014 mM for benzaldehyde (in glycine-KOH buffer (100 mM, pH 9.6), temperature not specified in the publication) [Shrivastava 2011]; 0.0018 mM for 3-methylbenzaldehyde (apparent Km-value, pH 9.6, temperature not specified in the publication) [Shrivastava 2011]; 0.0018 mM for 3-methylbenzaldehyde (in glycine-KOH buffer (100 mM, pH 9.6), temperature not specified in the publication) [Shrivastava 2011]; 0.0028 mM for 3-Hydroxybenzaldehyde (apparent Km-value, pH 9.6, temperature not specified in the publication) [Shrivastava 2011]; 0.0028 mM for 3-Chlorobenzaldehyde (apparent Km-value, pH 9.6, temperature not specified in the publication) [Shrivastava 2011]; 0.0028 mM for 3-Hydroxybenzaldehyde (in glycine-KOH buffer (100 mM, pH 9.6), temperature not specified in the publication) [Shrivastava 2011]; 0.0028 mM for 3-Chlorobenzaldehyde (in glycine-KOH buffer (100 mM, pH 9.6), temperature not specified in the publication) [Shrivastava 2011]; 0.003 mM for 4-Chlorobenzaldehyde (apparent Km-value, pH 9.6, temperature not specified in the publication) [Shrivastava 2011]; 0.003 mM for 4-Chlorobenzaldehyde (in glycine-KOH buffer (100 mM, pH 9.6), temperature not specified in the publication) [Shrivastava 2011]; 0.0035 mM for 4-methoxybenzaldehyde (apparent Km-value, pH 9.6, temperature not specified in the publication) [Shrivastava 2011]; 0.0035 mM for 4-methoxybenzaldehyde (in glycine-KOH buffer (100 mM, pH 9.6), temperature not specified in the publication) [Shrivastava 2011]; 0.0038 mM for 2-naphthaldehyde (apparent Km-value, pH 9.6, temperature not specified in the publication) [Shrivastava 2011]; 0.0038 mM for 2-naphthaldehyde (in glycine-KOH buffer (100 mM, pH 9.6), temperature not specified in the publication) [Shrivastava 2011]
KM in Pseudomonas putida: 0.02 mM for 4-methylbenzaldehyde (apparent Km-value, pH 9.6, temperature not specified in the publication) [Shrivastava 2011]; 0.02 mM for 4-methylbenzaldehyde (in glycine-KOH buffer (100 mM, pH 9.6), temperature not specified in the publication) [Shrivastava 2011]; 0.115 mM for NAD+ (apparent Km-value at substrate saturation, pH 9.6, temperature not specified in the publication) [Shrivastava 2011]; 0.129 mM for 3-Methoxybenzaldehyde (apparent Km-value, pH 9.6, temperature not specified in the publication) [Shrivastava 2011]; 0.129 mM for 3-Methoxybenzaldehyde (in glycine-KOH buffer (100 mM, pH 9.6), temperature not specified in the publication) [Shrivastava 2011]; 0.377 mM for 2-Methylbenzaldehyde (apparent Km-value, pH 9.6, temperature not specified in the publication) [Shrivastava 2011]; 0.377 mM for 2-Methylbenzaldehyde (in glycine-KOH buffer (100 mM, pH 9.6), temperature not specified in the publication) [Shrivastava 2011]; 0.497 mM for 2-Hydroxybenzaldehyde (apparent Km-value, pH 9.6, temperature not specified in the publication) [Shrivastava 2011]; 0.497 mM for 2-Hydroxybenzaldehyde (in glycine-KOH buffer (100 mM, pH 9.6), temperature not specified in the publication) [Shrivastava 2011]; 0.0012 mM for 4-Chlorobenzaldehyde (pH 8.5, 30°C, recombinant wild-type enzyme, with NAD+) [Zahniser 2017]; 0.002 mM for 4-methoxybenzaldehyde (pH 8.5, 30°C, recombinant wild-type enzyme, with NAD+) [Zahniser 2017]; 0.0044 mM for benzaldehyde (pH 8.5, 30°C, recombinant wild-type enzyme, with NAD+) [Zahniser 2017]; 0.0066 mM for benzaldehyde (pH 8.5, 30°C, recombinant mutant E337D, with NAD+) [Zahniser 2017]; 0.0093 mM for 4-nitrobenzaldehyde (pH 8.5, 30°C, recombinant wild-type enzyme, with NAD+) [Zahniser 2017]; 0.02 mM for benzaldehyde (pH 8.5, 30°C, recombinant mutant E337L, with NAD+) [Zahniser 2017]; 0.02 mM for benzaldehyde (pH 8.5, 30°C, recombinant mutant E337Q, with NAD+) [Zahniser 2017]; 0.028 mM for benzaldehyde (pH 8.5, 30°C, recombinant mutant E215D, with NAD+) [Zahniser 2017]
kcat in Pseudomonas putida: 14 s-1 for benzaldehyde (apparent Kcat-value, pH 9.6, temperature not specified in the publication) [Shrivastava 2011]; 14 s-1 for benzaldehyde (in glycine-KOH buffer (100 mM, pH 9.6), temperature not specified in the publication) [Shrivastava 2011]; 16 s-1 for 3-Chlorobenzaldehyde (apparent Kcat-value, pH 9.6, temperature not specified in the publication) [Shrivastava 2011]; 16 s-1 for 3-Chlorobenzaldehyde (in glycine-KOH buffer (100 mM, pH 9.6), temperature not specified in the publication) [Shrivastava 2011]; 23 s-1 for 3-methylbenzaldehyde (apparent Kcat-value, pH 9.6, temperature not specified in the publication) [Shrivastava 2011]; 23 s-1 for 3-methylbenzaldehyde (in glycine-KOH buffer (100 mM, pH 9.6), temperature not specified in the publication) [Shrivastava 2011]; 24 s-1 for 3-Hydroxybenzaldehyde (apparent Kcat-value, pH 9.6, temperature not specified in the publication) [Shrivastava 2011]; 24 s-1 for 3-Hydroxybenzaldehyde (in glycine-KOH buffer (100 mM, pH 9.6), temperature not specified in the publication) [Shrivastava 2011]; 33 s-1 for 2-Hydroxybenzaldehyde (apparent Kcat-value, pH 9.6, temperature not specified in the publication) [Shrivastava 2011]; 33 s-1 for 2-Hydroxybenzaldehyde (in glycine-KOH buffer (100 mM, pH 9.6), temperature not specified in the publication) [Shrivastava 2011]; 39 s-1 for 2-Methylbenzaldehyde (apparent Kcat-value, pH 9.6, temperature not specified in the publication) [Shrivastava 2011]; 39 s-1 for 2-Methylbenzaldehyde (in glycine-KOH buffer (100 mM, pH 9.6), temperature not specified in the publication) [Shrivastava 2011]; 56 s-1 for 2-naphthaldehyde (apparent Kcat-value, pH 9.6, temperature not specified in the publication) [Shrivastava 2011]; 56 s-1 for 2-naphthaldehyde (in glycine-KOH buffer (100 mM, pH 9.6), temperature not specified in the publication) [Shrivastava 2011]; 67 s-1 for 4-Chlorobenzaldehyde (apparent Kcat-value, pH 9.6, temperature not specified in the publication) [Shrivastava 2011]; 67 s-1 for 4-Chlorobenzaldehyde (in glycine-KOH buffer (100 mM, pH 9.6), temperature not specified in the publication) [Shrivastava 2011]; 101 s-1 for 4-methoxybenzaldehyde (apparent Kcat-value, pH 9.6, temperature not specified in the publication) [Shrivastava 2011]; 101 s-1 for 4-methoxybenzaldehyde (in glycine-KOH buffer (100 mM, pH 9.6), temperature not specified in the publication) [Shrivastava 2011]; 120 s-1 for 4-methylbenzaldehyde (apparent Kcat-value, pH 9.6, temperature not specified in the publication) [Shrivastava 2011]
kcat in Pseudomonas putida: 120 s-1 for 4-methylbenzaldehyde (in glycine-KOH buffer (100 mM, pH 9.6), temperature not specified in the publication) [Shrivastava 2011]; 885 s-1 for 3-Methoxybenzaldehyde (apparent Kcat-value, pH 9.6, temperature not specified in the publication) [Shrivastava 2011]; 885 s-1 for 3-Methoxybenzaldehyde (in glycine-KOH buffer (100 mM, pH 9.6), temperature not specified in the publication) [Shrivastava 2011]; 0.8 s-1 for benzaldehyde (pH 8.5, 30°C, recombinant mutant E337Q, with NAD+) [Zahniser 2017]; 1.3 s-1 for benzaldehyde (pH 8.5, 30°C, recombinant mutant E337L, with NAD+) [Zahniser 2017]; 1.5 s-1 for benzaldehyde (pH 8.5, 30°C, recombinant mutant E215D, with NAD+) [Zahniser 2017]; 45 s-1 for benzaldehyde (pH 8.5, 30°C, recombinant mutant E337D, with NAD+) [Zahniser 2017]; 95 s-1 for 4-nitrobenzaldehyde (pH 8.5, 30°C, recombinant wild-type enzyme, with NAD+) [Zahniser 2017]; 116 s-1 for 4-methoxybenzaldehyde (pH 8.5, 30°C, recombinant wild-type enzyme, with NAD+) [Zahniser 2017]; 135 s-1 for 4-Chlorobenzaldehyde (pH 8.5, 30°C, recombinant wild-type enzyme, with NAD+) [Zahniser 2017]; 156 s-1 for benzaldehyde (pH 8.5, 30°C, recombinant wild-type enzyme, with NAD+) [Zahniser 2017]
kcat/KM in Pseudomonas putida: 60 mM-1 s-1 for 2-Hydroxybenzaldehyde (apparent Kcat/Km-value, pH 9.6, temperature not specified in the publication) [Shrivastava 2011]; 60 mM-1 s-1 for 2-Hydroxybenzaldehyde (in glycine-KOH buffer (100 mM, pH 9.6), temperature not specified in the publication) [Shrivastava 2011]; 110 mM-1 s-1 for 2-Methylbenzaldehyde (apparent Kcat/Km-value, pH 9.6, temperature not specified in the publication) [Shrivastava 2011]; 110 mM-1 s-1 for 2-Methylbenzaldehyde (in glycine-KOH buffer (100 mM, pH 9.6), temperature not specified in the publication) [Shrivastava 2011]; 5700 mM-1 s-1 for 3-Chlorobenzaldehyde (apparent Kcat/Km-value, pH 9.6, temperature not specified in the publication) [Shrivastava 2011]; 5700 mM-1 s-1 for 3-Chlorobenzaldehyde (in glycine-KOH buffer (100 mM, pH 9.6), temperature not specified in the publication) [Shrivastava 2011]; 6000 mM-1 s-1 for 4-methylbenzaldehyde (apparent Kcat/Km-value, pH 9.6, temperature not specified in the publication) [Shrivastava 2011]; 6000 mM-1 s-1 for 4-methylbenzaldehyde (in glycine-KOH buffer (100 mM, pH 9.6), temperature not specified in the publication) [Shrivastava 2011]; 6800 mM-1 s-1 for 3-Methoxybenzaldehyde (apparent Kcat/Km-value, pH 9.6, temperature not specified in the publication) [Shrivastava 2011]; 6800 mM-1 s-1 for 3-Methoxybenzaldehyde (in glycine-KOH buffer (100 mM, pH 9.6), temperature not specified in the publication) [Shrivastava 2011]; 9000 mM-1 s-1 for 3-Hydroxybenzaldehyde (apparent Kcat/Km-value, pH 9.6, temperature not specified in the publication) [Shrivastava 2011]; 9000 mM-1 s-1 for 3-Hydroxybenzaldehyde (in glycine-KOH buffer (100 mM, pH 9.6), temperature not specified in the publication) [Shrivastava 2011]; 10000 mM-1 s-1 for benzaldehyde (apparent Kcat/Km-value, pH 9.6, temperature not specified in the publication) [Shrivastava 2011]; 10000 mM-1 s-1 for benzaldehyde (in glycine-KOH buffer (100 mM, pH 9.6), temperature not specified in the publication) [Shrivastava 2011]; 13000 mM-1 s-1 for 3-methylbenzaldehyde (apparent Kcat/Km-value, pH 9.6, temperature not specified in the publication) [Shrivastava 2011]; 13000 mM-1 s-1 for 3-methylbenzaldehyde (in glycine-KOH buffer (100 mM, pH 9.6), temperature not specified in the publication) [Shrivastava 2011]; 14700 mM-1 s-1 for 2-naphthaldehyde (apparent Kcat/Km-value, pH 9.6, temperature not specified in the publication) [Shrivastava 2011]; 14700 mM-1 s-1 for 2-naphthaldehyde (in glycine-KOH buffer (100 mM, pH 9.6), temperature not specified in the publication) [Shrivastava 2011]
kcat/KM in Pseudomonas putida: 22000 mM-1 s-1 for 4-Chlorobenzaldehyde (apparent Kcat/Km-value, pH 9.6, temperature not specified in the publication) [Shrivastava 2011]; 22000 mM-1 s-1 for 4-Chlorobenzaldehyde (in glycine-KOH buffer (100 mM, pH 9.6), temperature not specified in the publication) [Shrivastava 2011]; 29000 mM-1 s-1 for 4-methoxybenzaldehyde (apparent Kcat/Km-value, pH 9.6, temperature not specified in the publication) [Shrivastava 2011]; 29000 mM-1 s-1 for 4-methoxybenzaldehyde (in glycine-KOH buffer (100 mM, pH 9.6), temperature not specified in the publication) [Shrivastava 2011]; 40 mM-1 s-1 for benzaldehyde (pH 8.5, 30°C, recombinant mutant E337Q, with NAD+) [Zahniser 2017]; 53.6 mM-1 s-1 for benzaldehyde (pH 8.5, 30°C, recombinant mutant E215D, with NAD+) [Zahniser 2017]; 65 mM-1 s-1 for benzaldehyde (pH 8.5, 30°C, recombinant mutant E337L, with NAD+) [Zahniser 2017]; 6818.2 mM-1 s-1 for benzaldehyde (pH 8.5, 30°C, recombinant mutant E337D, with NAD+) [Zahniser 2017]; 10215 mM-1 s-1 for 4-nitrobenzaldehyde (pH 8.5, 30°C, recombinant wild-type enzyme, with NAD+) [Zahniser 2017]; 35454 mM-1 s-1 for benzaldehyde (pH 8.5, 30°C, recombinant wild-type enzyme, with NAD+) [Zahniser 2017]; 58000 mM-1 s-1 for 4-methoxybenzaldehyde (pH 8.5, 30°C, recombinant wild-type enzyme, with NAD+) [Zahniser 2017]; 112500 mM-1 s-1 for 4-Chlorobenzaldehyde (pH 8.5, 30°C, recombinant wild-type enzyme, with NAD+) [Zahniser 2017]
Specific activity in Pseudomonas putida: 60.2 µmol/min/mg [Chalmers 1990]; 16 µmol/min/mg [Inoue 1995]; 0.32 µmol/min/mg (cell free extract, in glycine-KOH buffer (100 mM, pH 9.6), temperature not specified in the publication) [Shrivastava 2011]; 64 µmol/min/mg (after 200fold purification, in glycine-KOH buffer (100 mM, pH 9.6), temperature not specified in the publication) [Shrivastava 2011]
Function in Pseudomonas putida: metabolism (the wide substrate specificity of the enzyme enables the strain to detoxify methylnaphthalenes to naphthoic acids efficiently) [Shrivastava 2011]; evolution (benzaldehyde dehydrogenase from Pseudomonas putida (PpBADH) belongs to the Class 3 aldehyde dehydrogenase (ALDH) family. The Class 3 ALDHs are unusual in that they are generally dimeric (rather than tetrameric), relatively non-specific and utilize both NAD+ and NADP+. The pattern of cofactor binding for the rat Class 3 ALDH differs from that of PpBADH and other ALDHs) [Zahniser 2017]; metabolism (benzaldehyde dehydrogenase (PpBADH) is the terminal enzyme in the mandelamide/mandelate pathway of Pseudomonas putida strain ATCC 12633, it catalyzes the conversion of benzaldehyde to benzoic acid with the concomitant reduction of NAD+ (EC 1.2.1.28) or NADP+ (EC 1.2.1.7) to NADH or NADPH, respectively. Benzoic acid subsequently enters the beta-oxoadipate pathway and the citric acid cycle) [Zahniser 2017]; two conserved glutamates, at positions 215 and 337, might act as the general base necessary to hydrolyze the thioacyl intermediate, structure-activity relationship, mechanism, overview. Glu215 is the likely candidate for PpBADH, a result more typical of the Class 1 and 2 ALDH families. Hydride transfer is not rate limiting, lending further credence to the suggestion that PpBADH is more similar to the Class 1 and 2 ALDHs than it is to other Class 3 ALDHs. Structure comparisons [Zahniser 2017]
Source tissue in Pseudomonas putida: cell culture [van Sint Fiet 2006]
Variants in Pseudomonas putida: E215D (site-directed mutagenesis, the mutant shows reduced activity compared to wild-type) [Zahniser 2017]; E215L (site-directed mutagenesis, inactive mutant) [Zahniser 2017]; E215Q (site-directed mutagenesis, inactive mutant) [Zahniser 2017]; E337D (site-directed mutagenesis, the mutant shows reduced activity compared to wild-type) [Zahniser 2017]; E337L (site-directed mutagenesis, the mutant shows reduced activity compared to wild-type) [Zahniser 2017]; E337Q (site-directed mutagenesis, the mutant shows reduced activity compared to wild-type) [Zahniser 2017]
Subunits in Pseudomonas putida: tetramer (4 * 56300, SDS-PAGE) [Chalmers 1990]; tetramer (4 * 52500, SDS-PAGE) [Inoue 1995]; tetramer (4 * 51941, deduced from nucleotide sequence) [Inoue 1995]; homodimer (2 * 57000, SDS-PAGE) [Shrivastava 2011]; homodimer (2 * 57000) [Shrivastava 2011]
Molecular weight in Pseudomonas putida: 56300 Da (4 * 56300, SDS-PAGE) [Chalmers 1990]; 122000-126000 Da (gel filtration) [Chalmers 1990, Inoue 1995]; 51941 Da (4 * 51941, deduced from nucleotide sequence) [Inoue 1995]; 52500 Da (4 * 52500, SDS-PAGE) [Inoue 1995]; 208000 Da (gel filtration) [Inoue 1995]; 57000 Da (subunit molecular mass, determined by SDSPAGE) [Shrivastava 2011]; 117000 Da (gel filtration) [Shrivastava 2011]; 117000 Da (native molecular mass of BZDH, determined by Sephacryl S-300-HR gel filtration chromatography) [Shrivastava 2011]
pH optimum in Pseudomonas putida: 9.3 [Chalmers 1990]; 8.8 [Bhat 1976]; 9 [Inoue 1995]; 9.6 [Shrivastava 2011]; 8.5 (assay at) [Zahniser 2017]
pH range in Pseudomonas putida: 6-10 [Inoue 1995]
Temperature optimum in Pseudomonas putida: 30 °C (assay at) [Zahniser 2017]
Stability in Pseudomonas putida: dithiothreitol stabilizes [Inoue 1995]; the enzyme loses its activity irreversibly when dialyzed against 50 mM potassium phosphate, pH 6.5, 5% (v/v) glycerol, 2 mM dithiothreitol without benzyl alcohol for 5 h. Enzyme activity is unaffected by varying the concentration of benzyl alcohol [Shrivastava 2011]; the presence of magnesium may be essential for the stability of the enzyme [Shrivastava 2011]
Storage in Pseudomonas putida: purified enzyme preparations are found to be stable and stored either at 4 or -20°C, stable up to 6 months at -20°C [Shrivastava 2011]
Cloning in Pseudomonas putida: expression in Escherichia coli DH10B [van Sint Fiet 2006]; gene mdlD, recombinant epression of His-tagged enzyme in Escherichia coli strain BL21(DE3) [Zahniser 2017]
Purification in Pseudomonas putida: partially [Bhat 1976]; ammonium sulfate precipitation, phenyl Sepharose column chromatography, DEAE Sephacel column chromatography, Blue agarose column chromatography, Q Sepharose column chromatography, and Sephacryl S-300-HR gel filtration [Shrivastava 2011]; to apparent homogeneity by ammonium sulfate precipitation and DEAE Sephacel chromatography and resolved by Blue agarose matrix, where BZDH binds to the matrix, BZDH further purified by Sephacryl S-300-HR gel filtration chromatography [Shrivastava 2011]; recombinant His-tagged enzyme from Escherichia coli strain BL21(DE3) by nickel affinity chromatography and gel filtration [Zahniser 2017]
Names used in Pseudomonas putida: benzaldehyde dehydrogenase [van Sint Fiet 2006, Shrivastava 2011]; XylC [van Sint Fiet 2006]; BZDH [Shrivastava 2011]; mdlD [Zahniser 2017]; see also EC 1.2.1.7 [Zahniser 2017]; NAD(P)-dependent benzaldehyde dehydrogenase [Zahniser 2017]; PpBADH [Zahniser 2017]

References:
[Van den Tweel 1986] Van den Tweel, W.J.J.; Smits, J.P.; de Bont, J.A.M. Microbial metabolism of D- and L-phenylglycine by Pseudomonas putida LW-4 (1986), Arch. Microbiol., 144, 169-174.
[Tsou 1990] Tsou, A.Y.; Ransom, S.C.; Gerlt, J.A.; Buechter, D.D.; Babbitt, P.C.; Kenyon, G.L. Mandelate pathway of Pseudomonas putida: sequence relationships involving mandelate racemase, (S)-mandelate dehydrogenase, and benzoylformate decarboxylase and expression of benzoylformate decarboxylase in Escherichia coli (1990), Biochemistry, 29, 9856-9862.
[Chalmers 1990] Chalmers, R.M.; Scott, A.J.; Fewson, C.A. Purification of the benzyl alcohol dehydrogenase and benzaldehyde dehydrogenase encoded by the TOL plasmid pWW53 of Pseudomonas putida MT53 and their preliminary comparison with benzyl alcohol dehydrogenase and benzaldehyde dehydrogenases I and II from Acinetobacter calcoaceticus (1990), J. Gen. Microbiol., 136, 637-643.
[Harayama 1989] Harayama, S.; Rekik, M.; Wubbolts, M.; Rose, K.; Leppik, R.A.; Timmis, K.N. Characterization of five genes in the upper-pathway operon of TOL plasmid pWW0 from Pseudomonas putida and identification of the gene products (1989), J. Bacteriol., 171, 5048-5055.
[Shaw 1988] Shaw, L.E.; Williams, P.A. Physical and functional mapping of two cointegrate plasmids derived from RP4 and TOL plasmid pDK1 (1988), J. Gen. Microbiol., 134, 2463-2474.
[Bhat 1976] Bhat, S.G.; Vaidyanathan, C.S. Involvement of 4-hydroxymandelic acid in the degradation of mandelic acid by Pseudomonas convexa (1976), J. Bacteriol., 127, 1108-1118.
[Abril 1989] Abril, M.A.; Michan, C.; Timmis, K.N.; Ramos, J.L. Regulator and enzyme specificities of the TOL plasmid-encoded upper pathway for degradation of aromatic hydrocarbons and expansion of the substrate range of the pathway [published erratum appears in J Bacteriol 1990 Jun;172(6):3534] (1989), J. Bacteriol., 171, 6782-6790.
[Inoue 1995] Inoue, J.; Shaw, J.P.; Rekik, M.; Harayama, S. Overlapping substrate specificities of benzaldehyde dehydrogenase (the xylC gene product) and 2-hydroxymuconic semialdehyde dehydrogenase (the xylG gene product) encoded by TOL plasmid pWW0 of Pseudomonas putida (1995), J. Bacteriol., 177, 1196-1201.
[van Sint Fiet 2006] van Sint Fiet, S.; van Beilen, J.B.; Witholt, B. Selection of biocatalysts for chemical synthesis (2006), Proc. Natl. Acad. Sci. USA, 103, 1693-1698.
[Shrivastava 2011] Shrivastava, R.; Basu, A.; Phale, P.S. Purification and characterization of benzyl alcohol- and benzaldehyde-dehydrogenase from Pseudomonas putida CSV86 (2011), Arch. Microbiol., 193, 553-563.
[Zahniser 2017] Zahniser, M.P.D.; Prasad, S.; Kneen, M.M.; Kreinbring, C.A.; Petsko, G.A.; Ringe, D.; McLeish, M.J. Structure and mechanism of benzaldehyde dehydrogenase from Pseudomonas putida ATCC 12633, a member of the Class 3 aldehyde dehydrogenase superfamily (2017), Protein Eng. Des. Sel., 30, 271-278 .